# nitric oxide reductase [NAD(P)+, nitrous oxide-forming]
EC 1.7.1.14
Class: Oxidoreductases > Acting on other nitrogenous compounds as donors > With NAD+ or NADP+ as acceptor
Systematic name: nitrous oxide:NAD(P) oxidoreductase
Also called: fungal nitric oxide reductase; cytochrome P450nor; NOR (ambiguous)

## Reaction
N2O + NAD(P)+ + H2O = 2 NO + NAD(P)H + H+

## Reactions in KEGG
Nitric oxide + Azide <=> Nitrous oxide + Nitrogen (R09808)
Nitric oxide + Ammonia <=> Nitrous oxide + H2O (R09809)
2 Nitric oxide + NADH + H+ <=> Nitrous oxide + NAD+ + H2O (R02492)
2 Nitric oxide + NADPH + H+ <=> Nitrous oxide + NADP+ + H2O (R09446)

## Substrates
N2O; NAD+; NADP+; H2O

## Products
NO; NADH; NADPH; H+

## Pathways
Nitrogen metabolism (map00910)
Metabolic pathways (map01100)
Microbial metabolism in diverse environments (map01120)

## Comment
A heme-thiolate protein (P-450). The enzyme from Fusarium oxysporum utilizes only NADH, but the isozyme from Trichosporon cutaneum utilizes both NADH and NADPH. The electron transfer from NAD(P)H to heme occurs directly, not requiring flavin or other redox cofactors.

## Orthologs
fungal nitric oxide reductase (CYP55, K15877)

## History
EC 1.7.1.14 created 2011

## References
Shoun H and Tanimoto T. Denitrification by the fungus Fusarium oxysporum and involvement of cytochrome P-450 in the respiratory nitrite reduction. J Biol Chem 266:11078-82 (1991) PMID:2040619
Shiro Y et al. Spectroscopic and kinetic studies on reaction of cytochrome P450nor with nitric oxide. Implication for its nitric oxide reduction mechanism. J Biol Chem 270:1617-23 (1995) PMID:7829493
Zhang L et al. The B' helix determines cytochrome P450nor specificity for the electron donors NADH and NADPH. J Biol Chem 277:33842-7 (2002) PMID:12105197
Oshima R et al. Structural evidence for direct hydride transfer from NADH to cytochrome P450nor. J Mol Biol 342:207-17 (2004) PMID:15313618
